enviPath rule n-Hexane derivative > (1-Methylpentyl)succinate derivative: [#6:10]-[#6:11]([H])([H])-[#6:12]([H])([H])-[#6:13]([H])([H])-[#6:2]([H])([H])-[#6:14]([H])([H])([H])>>[#6:10]-[#6:11]([H])([H])-[#6:12]([H])([H])-[#6:13]([H])([H])-[#6:2]([H])(-[#6:14]([H])([H])([H]))-[#6](-[#6]-[#6](-[#8-])=O)-[#6](-[#8-])=O

[#6:10]-[#6:11]([H])([H])-[#6:12]([H])([H])-[#6:13]([H])([H])-[#6:2]([H])([H])-[#6:14]([H])([H])([H])
[#6:10]-[#6:11]([H])([H])-[#6:12]([H])([H])-[#6:13]([H])([H])-[#6:2]([H])(-[#6:14]([H])([H])([H]))-[#6](-[#6]-[#6](-[#8-])=O)-[#6](-[#8-])=O